MNXR177987: N-acetyl-9-O-acetylneuraminate 9-O-acetylhydrolase

Reaction: N-acetylneuraminate + H(+) + acetate = N-acetyl-9-O-acetylneuraminate + H2O
Mass and charge balanced.
EC numbers: 3.1.1.53 (sialate O-acetylesterase)

The same reaction in each source database:
- KEGG R08601 (N-acetyl-9-O-acetylneuraminate 9-O-acetylhydrolase): N-Acetyl-9-O-acetylneuraminate + H2O <=> N-Acetylneuraminate + Acetate
- MetaCyc RXN-13182: N-acetyl-9-O-acetylneuraminate + H2O => N-acetylneuraminate + H+ + acetate
- Rhea 22600: N-acetyl-9-O-acetylneuraminate + H2O = N-acetylneuraminate + acetate + H(+)
- ModelSEED rxn14320 (N-Acetyl-9-O-acetylneuraminate 9-O-acetylhydrolase; R08601): H2O + N-Acetyl-9-O-acetylneuraminate = Acetate + H+ + Neu5Ac
- ModelSEED rxn23447 (RXN-13182.c; N-Acetyl-9-O-acetylneuraminate 9-O-acetylhydrolase): H2O + N-Acetyl-9-O-acetylneuraminate = Acetate + H+ + Neu5Ac
- ModelSEED rxn27203 (sialate 9(4)-O-acetylesterase; N-acetylneuraminate acetyltransferase; N-acyl-O-acetylneuraminate O-acetylhydrolase; SIALATE-O-ACETYLESTERASE-RXN.c; sialate O-acetylesterase; sialidase): H2O + N-ACETYL-O-ACETYLNEURAMINATE = Acetate + H+ + Neu5Ac
